CPD-5168 (cpd24561) in ModelSEED biochemistry

formula C150H248N2O62P2, charge -2, mass 3132.0; SMILES CC(=O)N[C@H]1[C@H](O[C@H]2[C@H](O)[C@@H](NC(C)=O)[C@@H](OP(=O)([O-])OP(=O)([O-])OCCC(C)CC/C=C(/C)CC/C=C(/C)CC/C=C(/C)CC/C=C(/C)CC/C=C(/C)CC/C=C(/C)CC/C=C(/C)CC/C=C(/C)CC/C=C(/C)CC/C=C(/C)CC/C=C(/C)CC/C=C(/C)CC/C=C(\C)CC/C=C(\C)CCC=C(C)C)O[C@@H]2CO)O[C@H](CO)[C@@H](O[C@@H]2O[C@H](CO[C@H]3O[C@H](CO[C@H]4O[C@H](CO)[C@@H](O)[C@H](O)[C@@H]4O[C@H]4O[C@H](CO)[C@@H](O)[C@H](O)[C@@H]4O)[C@@H](O)[C@H](O[C@H]4O[C@H](CO)[C@@H](O)[C@H](O)[C@@H]4O[C@H]4O[C@H](CO)[C@@H](O)[C@H](O)[C@@H]4O)[C@@H]3O)[C@@H](O)[C@H](O[C@H]3O[C@H](CO)[C@@H](O)[C@H](O)[C@@H]3O[C@H]3O[C@H](CO)[C@@H](O)[C@H](O)[C@@H]3O[C@H]3O[C@H](CO)[C@@H](O)[C@H](O)[C@@H]3O)[C@@H]2O)[C@@H]1O; InChIKey JECWIAQBRVYUQC-CUYCUERUSA-L

Synonyms: a (mannosyl)9-(N-acetylglucosaminyl)2-diphosphodolichol; an {alpha-D-mannosyl-(1->2)-alpha-D-mannosyl-(1->2)-alpha-D-mannosyl-(1->3)-[alpha-D-mannosyl-(1->2)-alpha-D-mannosyl-(1->3)-[alpha-D-mannosyl-(1->2)-alpha-D-mannosyl-(1,6)]-alpha-D-mannosyl-(1,6)]-beta-D-mannosyl-(1->4)-N-acetyl-beta-D-glucosaminyl-(1->4)-N-acetyl-D-glucosaminyl}diphosphodolichol; {alpha-D-mannosyl-(1->2)-alpha-D-mannosyl-(1->2)-alpha-D-mannosyl-(1->3)-[alpha-D-mannosyl-(1->2)-alpha-D-mannosyl-(1->3)-[alpha-D-mannosyl-(1->2)-alpha-D-mannosyl-(1,6)]-alpha-D-mannosyl-(1,6)]-beta-D-mannosyl-(1->4)-N-acetyl-beta-D-glucosaminyl-(1->4)-N-acetyl-D-glucosaminyl}diphosphodolichol

MetaCyc CPD-5168

Formed in:
- CPD-171 + CPD-5167 <=> H+ + CPD-5168 + DOLICHOLP (rxn24093, EC 2.4.1.261)
Consumed in:
- CPD-166 + CPD-5168 <=> H+ + CPD-5169 + DOLICHOLP (rxn24095, EC 2.4.1.267)